SBML model, repository KevinJChen/cellcollective: Predicting Variabilities in Cardiac Gene

Publication: PMID 26207376

Gene interactions in cells can be represented by gene regulatory networks. A Boolean network models gene interactions according to rules where gene expression is represented by binary values (on / off or {1, 0}). In reality, however, the gene’s state can have multiple values due to biological properties. Furthermore, the noisy nature of the experimental design results in uncertainty about a state of the gene. Here we present a new Boolean network paradigm to allow intermediate values on the interval [0, 1]. As in the Boolean network, fixed points or attractors of such a model correspond to biological phenotypes or states. We use our new extension of the Boolean network paradigm to model gene expression in first and second heart field lineages which are cardiac progenitor cell populations involved in early vertebrate heart development. By this we are able to predict additional biological phenotypes that the Boolean model alone is not able to identify without utilizing additional biological knowledge. The additional phenotypes predicted by the model were confirmed by published biological experiments. Furthermore, the new method predicts gene expression propensities for modelled but yet to be analyzed genes.

Compartments: extracellular; cytosol

Species
- exogen_BMP2_I [extracellular]: symbol S_15; fixed. Bmp2 derived from neighboring tissue
- Bmp2 [cytosol]: symbol S_1; initial 0; levels 0-1. Gene Name: BMP2 Bone morphogenetic protein 2 UniProt ID: P12643 Gene ID: 650 Signaling factor
- Tbx5 [cytosol]: symbol S_2; initial 0; levels 0-1. T-box transcription factor TBX5 Gene Name: TBX5 UniProt ID: Q99593 Gene ID: 6910 FHF transcription factor
- Dkk1 [cytosol]: symbol S_3; initial 0; levels 0-1. Gene Name: DKK1 Dickkopf-related protein 1 UniProt ID: O94907 Gene ID: 22943 Signaling factor
- Isl1 [cytosol]: symbol S_4; initial 0; levels 0-1. Insulin gene enhancer protein ISL-1 SHF transcription factor Gene Name: ISL1 UniProt ID: P61371 Gene ID: 3670
- exogen_CanWnt_I [cytosol]: symbol S_5; initial 0; levels 0-1. Canonical Wnt derived from neighboring tissue
- Mesp1  [cytosol]: symbol S_6; initial 0; levels 0-1. Mesoderm posterior protein 1/ Mesoderm posterior protein 2 UniProt ID: Q9BRJ9/Q0VG99 Gene Name: MESP1/MESP2 This node representsMesp1 and Mesp2. Gene ID: 55897/145873 transcription factor
- Tbx1 [cytosol]: symbol S_7; initial 0; levels 0-1. T-box transcription factor TBX1 Gene Name: TBX1 UniProt ID: O43435 Gene ID: 6899 SHF transcription factor
- canWnt [cytosol]: symbol S_8; initial 0; levels 0-1. canonical Wnt signaling
- Nkx2.5  [cytosol]: symbol S_9; initial 0; levels 0-1. Gene Name: NKX2-5 Homeobox protein Nkx-2.5 UniProt ID: P52952 Gene ID: 1482 transcription factor
- GATAs [cytosol]: symbol S_10; initial 0; levels 0-1. Transcription factor GATA-4/ Transcription factor GATA-5/Transcription factor GATA-6 This node represents GATA4, GATA5, and GATA6. Gene Name: GATA4/GATA5/GATA6 UniProt ID: P43694/Q9BWX5/Q92908 Gene ID: 14463/140628/2627
- exogen_BMP2_II [cytosol]: symbol S_11; initial 0; levels 0-1. Time delay of Bmp2 derived from neighboring tissue
- exogen_CanWnt_II [cytosol]: symbol S_12; initial 0; levels 0-1. Time delay of canonical Wnt derived from neighboring tissue
- Fgf8 [cytosol]: symbol S_13; initial 0; levels 0-1. Gene Name: FGF8 Fibroblast growth factor 8 UniProt ID: P55075 Gene ID: 2253 SHF transcription factor
- Foxc1.2 [cytosol]: symbol S_14; initial 0; levels 0-1. UniProt ID: Q12948/Q99958 Gene Name: FOXC1/FOXC2 Forkhead box protein C1/ Forkhead box protein C2 SHF transcription factor This node represents Foxc1 and Foxc2. Gene ID: 2296/2303

Logical rules
- Bmp2 [cytosol]: level 1 if S_11 = 1 and not (S_8 = 1); otherwise 0
   inputs: exogen_BMP2_II [cytosol] (activates), canWnt [cytosol] (inhibits)
   Bmp2 is activated by exogen_BMP2_II. canWnt inhibits Bmp2.
- Tbx5 [cytosol]: level 1 if S_9 = 1 and not (S_3 = 1 and not (S_2 = 1) and not (S_6 = 1) or S_7 = 1 or S_8 = 1) or S_2 = 1 and not (S_3 = 1 and not (S_2 = 1) and not (S_6 = 1) or S_7 = 1 or S_8 = 1) or S_6 = 1 and not (S_3 = 1 and not (S_2 = 1) and not (S_6 = 1) or S_7 = 1 or S_8 = 1); otherwise 0
   inputs: Dkk1 [cytosol] (inhibits), Tbx5 [cytosol] (dual effect), Mesp1  [cytosol] (dual effect), canWnt [cytosol] (inhibits), Tbx1 [cytosol] (inhibits), Nkx2.5  [cytosol] (activates)
   Nkx2.5 activates Tbx5. canWnt inhibits Tbx5. Dkk1 inhibits Tbx5 when Mesp1 and Tbx5 are inactive. Tbx5 activates Tbx5. Tbx1 inhibits Tbx5. Mesp1 activates Tbx5.
- Dkk1 [cytosol]: level 1 if S_6 = 1 or S_8 = 1 and not (S_11 = 1); otherwise 0
   inputs: exogen_BMP2_II [cytosol] (inhibits), Mesp1  [cytosol] (activates), canWnt [cytosol] (activates)
   canWnt activates Dkk1. exogen_BMP_II inhibits Dkk1. Mesp1 activates Dkk1.
- Isl1 [cytosol]: level 1 if S_6 = 1 or S_13 = 1 or S_8 = 1 and S_12 = 1 or S_7 = 1; otherwise 0
   inputs: Fgf8 [cytosol] (activates), exogen_CanWnt_II [cytosol] (activates), Mesp1  [cytosol] (activates), canWnt [cytosol] (activates), Tbx1 [cytosol] (activates)
   Tbx1 activates IsI1. canWnt in conjunction with exogen_CanWnt activates Isl1. Fgf8 activates IsI1. Mesp1 activates IsI1.
- exogen_CanWnt_I [cytosol]: level 1 if S_5 = 1; otherwise 0
   inputs: exogen_CanWnt_I [cytosol] (activates)
   exogen_CanWnt_1 positively regulates itself.
- Mesp1  [cytosol]: level 1 if S_8 = 1 and not (S_11 = 1); otherwise 0
   inputs: exogen_BMP2_II [cytosol] (inhibits), canWnt [cytosol] (activates)
   exogen_BMP2_II inhibits Mesp1. canWnt activates Mesp1.
- Tbx1 [cytosol]: level 1 if S_14 = 1; otherwise 0
   inputs: Foxc1.2 [cytosol] (activates)
   Foxc1.2 activates Tbx1.
- canWnt [cytosol]: level 1 if S_12 = 1; otherwise 0
   inputs: exogen_CanWnt_II [cytosol] (activates)
   canWnt is activated by exogen_CanWnt_II.
- Nkx2.5  [cytosol]: level 1 if S_2 = 1 or S_10 = 1 and S_1 = 1 or S_4 = 1 and S_10 = 1 or S_6 = 1 and S_3 = 1 or S_7 = 1; otherwise 0
   inputs: Dkk1 [cytosol] (activates), Bmp2 [cytosol] (activates), GATAs [cytosol] (activates), Isl1 [cytosol] (activates), Tbx5 [cytosol] (activates), Mesp1  [cytosol] (activates), Tbx1 [cytosol] (activates)
   Tbx1 activates Nkx2.5. Mesp1 in conjunction with DKK1 activates Nkx2.5. Tbx5 activates Nkx2.5. IsI1 in conjunction with GATAs activates Nkx2.5. Bmp2 in conjunction with GATAs activates Nkx2.5.
- GATAs [cytosol]: level 1 if S_6 = 1 or S_2 = 1 or S_9 = 1; otherwise 0
   inputs: Mesp1  [cytosol] (activates), Tbx5 [cytosol] (activates), Nkx2.5  [cytosol] (activates)
   Nkx2.5. activates GATA6. Mesp1 activates GATA4. Tbx5 activates GATAs.
- exogen_BMP2_II [cytosol]: level 1 if S_15 = 1; otherwise 0
   inputs: exogen_BMP2_I [extracellular] (activates)
   exogen_BMP2_I activates exogen_BMP2_II.
- exogen_CanWnt_II [cytosol]: level 1 if S_5 = 1; otherwise 0
   inputs: exogen_CanWnt_I [cytosol] (activates)
   exogen_CanWnt_I activates exogen_CanWnt_II.
- Fgf8 [cytosol]: level 1 if S_14 = 1 and not (S_6 = 1) or S_7 = 1 and not (S_6 = 1); otherwise 0
   inputs: Foxc1.2 [cytosol] (activates), Mesp1  [cytosol] (inhibits), Tbx1 [cytosol] (activates)
   Foxc1.2 activates Fgf8. Tbx1 activates Fgf8. Mesp1 inhibits Fgf8.
- Foxc1.2 [cytosol]: level 1 if S_8 = 1 and S_12 = 1; otherwise 0
   inputs: exogen_CanWnt_II [cytosol] (activates), canWnt [cytosol] (activates)
   canWnt with exogen_CanWnt activates Foxc1.2.